KMT5A (Homo sapiens): relations recorded in Recon X
These relations were computed from reaction records, so a cited paper may support only one of the underlying steps.

KMT5A catalyses a step that follows the step catalysed by DOT1L [PMID 14765126]; EHMT1 [PMID 14765126]; EHMT2 [PMID 14765126]; SETD7 [PMID 14765126]; SETDB1 [PMID 14765126]; SETDB2 [PMID 14765126]; SUV39H1 [PMID 14765126]; SUV39H2 [PMID 14765126].
KMT5A catalyses a step that precedes the step catalysed by DOT1L [PMID 14765126]; EHMT1 [PMID 14765126]; EHMT2 [PMID 14765126]; SETD7 [PMID 14765126]; SETDB1 [PMID 14765126]; SETDB2 [PMID 14765126]; SUV39H1 [PMID 14765126]; SUV39H2 [PMID 14765126].
KMT5A controls consumption of Peptidyl-L-lysine [PMID 14765126]; Protein N6,N6-dimethyl-L-lysine [PMID 14765126]; S-adenosyl-L-methionine [PMID 14765126].
KMT5A controls production of Protein N6,N6,N6-trimethyl-L-lysine [PMID 14765126]; Protein N6,N6-dimethyl-L-lysine [PMID 14765126]; S-adenosyl-L-homocysteine [PMID 14765126].